# hsa-miR-4756-5p

Organism: Mus musculus
Source: miRTarBase
Content: experimentally tested microRNA to target interactions; genes are those of the organism named

Weak evidence from HITS-CLIP聽, PMID 24038734 (1):
- Itga11 (integrin alpha 11)
